Pathway: hydrogen sulfide biosynthesis
Organism: Mycolicibacterium smegmatis (strain ATCC 700084 / mc(2)155) (Mycobacterium smegmatis)

Class: Sulfur metabolism

Sub-pathway: sulfite from sulfate
Member: Adenosine 5'-phosphosulfate reductase, gene cysH (MSMEG_4528), UniProt A0R0W2, EC 1.8.4.10
  [thioredoxin]-disulfide + sulfite + AMP + 2 H(+) = adenosine 5'-phosphosulfate + [thioredoxin]-dithiol [RHEA:21976] PMID:12072441
  Cofactors: [4Fe-4S] cluster
  Location: Cytoplasm
  Function: Catalyzes the formation of sulfite from adenosine 5'-phosphosulfate (APS) using thioredoxin as an electron donor.
  Evidence for the pathway: curator inference (PMID:12072441)
